Hyaluronic acid + H2O <=> Hyaluronic acid + G00526
KEGG reaction R10905

Equation:
Hyaluronic acid + H2O <=> Hyaluronic acid + G00526

Compounds:
  H2O (C00001, H2O)

Pathways:
  Glycosaminoglycan degradation (map00531)

Enzymes:
  hyaluronoglucosaminidase (EC 3.2.1.35)

Orthologs:
  hyaluronoglucosaminidase (hya, K01197): human HYAL4, HYAL1, SPAM1, HYAL3, HYAL2
